Organism: Glycine max (Soybean) (Glycine hispida)

Member: Probable phytol kinase 3, chloroplastic, UniProt Q2N2K0, EC 2.7.1.182
  phytol + CTP = phytyl phosphate + CDP + H(+) [RHEA:38055]
  Location: Plastid, chloroplast membrane; Multi-pass membrane protein
Member: Probable phytol kinase 1, chloroplastic, UniProt Q2N2K1, EC 2.7.1.182
  phytol + CTP = phytyl phosphate + CDP + H(+) [RHEA:38055]
  Location: Plastid, chloroplast membrane; Multi-pass membrane protein
Member: Probable phytol kinase 2, chloroplastic, UniProt Q2N2K2, EC 2.7.1.182
  phytol + CTP = phytyl phosphate + CDP + H(+) [RHEA:38055]
  Location: Plastid, chloroplast membrane; Multi-pass membrane protein

Pathway: tocopherol biosynthesis (cofactor biosynthesis) in Glycine max (Soybean) (Glycine hispida).
